Experimental protocol
Contribution of hippocampal BDNF/CREB signaling pathway and gut microbiota to emotional behavior impairment induced by chronic unpredictable mild stress during pregnancy in rats offspring. Feng Zhao, et al. PeerJ. 2022;10:e13605. PMC9235812, F1

In this study, chronic unpredictable mild stress (CUMS) was used to establish prenatal maternal stress model. The period was 21 days. After the stress was completed, fresh feces were collected from the mother rat. The fresh feces of offspring were collected at 20 days after birth (PND20) for testing, they was weaned at PND21 and the emotional function were determined using Sucrose preference test (SPT), Open-field test (OFT) and tail suspension test (TST) at PND42. The microorganisms in feces of mother and offspring was determined by the 16S rRNA V3–V4 region sequence in Illumina MiSeqPE300 sequencing technology. The offspring’s plasma was collected PND50, the expression of hippocampal BDNF, TrkB and CREB were respectively measured using RT-PCR and Western blotting.
